Signaling by Hippo

Organism: Homo sapiens
Source: Reactome R-HSA-2028269; GO: hippo signaling (GO:0035329)

Parent pathway: Signaling Pathways

Human Hippo signaling is a network of reactions that regulates cell proliferation and apoptosis, centered on a three-step kinase cascade. The cascade was discovered by analysis of Drosophila mutations that lead to tissue overgrowth, and human homologues of its components have since been identified and characterized at a molecular level. Data from studies of mice carrying knockout mutant alleles of the genes as well as from studies of somatic mutations in these genes in human tumors are consistent with the conclusion that in mammals, as in flies, the Hippo cascade is required for normal regulation of cell proliferation and defects in the pathway are associated with cell overgrowth and tumorigenesis (Oh and Irvine 2010; Pan 2010; Zhao et al. 2010). This group of reactions is also notable for its abundance of protein:protein interactions mediated by WW domains and PPxY sequence motifs (Sudol and Harvey 2010).
There are two human homologues of each of the three Drosophila kinases, whose functions are well conserved: expression of human proteins rescues fly mutants. The two members of each pair of human homologues have biochemically indistinguishable functions. Autophosphorylated STK3 (MST2) and STK4 (MST1) (homologues of Drosophila Hippo) catalyze the phosphorylation and activation of LATS1 and LATS2 (homologues of Drosophila Warts) and of the accessory proteins MOB1A and MOB1B (homologues of Drosophila Mats). LATS1 and LATS2 in turn catalyze the phosphorylation of the transcriptional co-activators YAP1 and WWTR1 (TAZ) (homologues of Drosophila Yorkie).
In their unphosphorylated states, YAP1 and WWTR1 freely enter the nucleus and function as transcriptional co-activators. In their phosphorylated states, however, YAP1 and WWTR1 are instead bound by 14-3-3 proteins, YWHAB and YWHAE respectively, and sequestered in the cytosol.
Several accessory proteins are required for the three-step kinase cascade to function. STK3 (MST2) and STK4 (MST1) each form a complex with SAV1 (homologue of Drosophila Salvador), and LATS1 and LATS2 form complexes with MOB1A and MOB1B (homologues of Drosophila Mats).
In Drosophila a complex of three proteins, Kibra, Expanded, and Merlin, can trigger the Hippo cascade. A human homologue of Kibra, WWC1, has been identified and indirect evidence suggests that it can regulate the human Hippo pathway (Xiao et al. 2011). A molecular mechanism for this interaction has not yet been worked out and the molecular steps that trigger the Hippo kinase cascade in humans are unknown.
Four additional processes related to human Hippo signaling, although incompletely characterized, have been described in sufficient detail to allow their annotation. All are of physiological interest as they are likely to be parts of mechanisms by which Hippo signaling is modulated or functionally linked to other signaling processes. First, the caspase 3 protease cleaves STK3 (MST2) and STK4 (MST1), releasing inhibitory carboxyterminal domains in each case, leading to increased kinase activity and YAP1 / TAZ phosphorylation (Lee et al. 2001). Second, cytosolic AMOT (angiomotin) proteins can bind YAP1 and WWTR1 (TAZ) in their unphosphorylated states, a process that may provide a Hippo-independent mechanism to down-regulate the activities of these proteins (Chan et al. 2011). Third, WWTR1 (TAZ) and YAP1 bind ZO-1 and 2 proteins (Remue et al. 2010; Oka et al. 2010). Fourth, phosphorylated WWTR1 (TAZ) binds and sequesters DVL2, providing a molecular link between Hippo and Wnt signaling (Varelas et al. 2010).
PMID: 11278283, 20412773, 21224387, 20850437, 20951342, 20598891, 20868367, 21233212, 20439427, 20452772

Steps, following the curated links (steps without a link are placed after those that make their inputs):

Step 1. Phosphorylation of STK3 (MST2) and SAV1 by STK3
The serine/threonine kinase STK3 (MST2) catalyzes its own autophosphorylation as well as the phosphorylation of SAV1. These two reactions are annotated here as a single concerted process that takes place in a tetrameric complex containing two STK3 (MST2) subunits and two SAV1 subunits, based on the observations that STK3 (MST2) can catalyze both phosphorylation reactions in vitro, as well as the observations that each protein dimerizes and that STK3 (MST2) and SAV1 associate to form a complex. The order in which the various components associate, the stoichiometry of the complex ultimately formed, and the point(s) in this association process at which phosphoryltion occurs have not been established in vitro or in vivo, however (Callus et al. 2006; Praskova et al. 2004).
Inputs: STK3:SAV1 + 4 ATP
Outputs: p-STK3:p-SAV1 + 4 ADP
Compartment: cytosol
Catalysed by: STK3:SAV1, protein serine/threonine kinase activity (active unit: STK3(1-491)) (EC 2.7.11.-)
Where:
  STK3:SAV1 = complex of SAV1 dimer, STK3 dimer
  SAV1 dimer = complex of 2 SAV1
  STK3 dimer = complex of 2 STK3(1-491)
  p-STK3:p-SAV1 = complex of p-STK3 dimer, p-SAV1 dimer
  p-STK3 dimer = complex of 2 p-STK3
  p-STK3: with O-phospho-L-threonine at 180
  p-SAV1 dimer = complex of 2 p-SAV1
  p-SAV1: with phosphorylated residue
PMID: 16930133, 15688006, 15109305
Next: step 2, step 12, step 4

Step 2. Cleavage of p-STK3 (p-MST2) by caspase 3
Cytosolic caspase 3 cleaves p-STK3 (p-MST2) to yield an active animo-terminal fragment (p-STK3/N) and a carboxy-terminal fragment (p-STK3/C) (Lee et al. 2001). The association of p-STK3 (p-MST2) with other proteins at the time of its cleavage by caspase has not been studied experimentally. Here, it is inferred to be dimerized and in a complex with SAV1 because that is the form of the molecule that becomes phosphorylated and phosphorylation appears normally to precede caspase cleavage. The effect of the cleavage is to increase the kinase activity of p-STK3 (p-MST2).
Inputs: p-STK3:p-SAV1
Outputs: p-STK3/N:p-SAV1 + 2 STK3/C
Compartment: cytosol
Catalysed by: Caspase-3, cysteine-type endopeptidase activity (EC 3.4.22.-)
Where:
  p-STK3/N:p-SAV1 = complex of p-STK3/N dimer, p-SAV1 dimer
  p-STK3/N dimer = complex of 2 p-STK3/N
  p-STK3/N: with O-phospho-L-threonine at 180
  Caspase-3 = complex of 2 Caspase-3 heterodimer
  Caspase-3 heterodimer = complex of CASP3(29-175), CASP3(176-277)
PMID: 11278283
Next: step 3, step 17

Step 3. Phosphorylation of MOB1A and B by p-STK3(MST2)/N
Cytosolic MOB1A and MOB1B are phosphorylated by phospho-STK3(MST2)/N (Lee et al. 2001). Threonine residues 12 and 35 have been experimentally identifed as the targets of MOB1A phosphorylation; the homologous residues of MOB1B are inferred likewise to be targets.
Inputs: 2 ATP + MOB1
Outputs: 2 ADP + p-MOB1
Compartment: cytosol
Catalysed by: p-STK3/N:p-SAV1, protein serine/threonine kinase activity (active unit: p-STK3/N) (EC 2.7.11.-)
Where:
  MOB1 = any of MOB1A, MOB1B
  p-MOB1 = any of p-MOB1A, p-MOB1B
  p-MOB1A: with O-phospho-L-threonine at 12, O-phospho-L-threonine at 35
  p-MOB1B: with O-phospho-L-threonine at 12, O-phospho-L-threonine at 35
PMID: 11278283
Next: step 9

Step 4. Phosphorylation of MOB1A and B by p-STK3 (p-MST2)
Cytosolic MOB1A and MOB1B are phosphorylated by phospho-STK3 (p-MST2). Phosphorylated (active) STK3 (p-MST2) and SAV1 are known to form a complex and that complex is annotated as the catalyst of this reaction. Threonine residues 12 and 35 have been experimentally identifed as the targets of MOB1A phosphorylation; the homologous residues of MOB1B are inferred likewise to be targets (Praskova et al. 2008).
Inputs: 2 ATP + MOB1
Outputs: 2 ADP + p-MOB1
Compartment: cytosol
Catalysed by: p-STK3:p-SAV1, protein serine/threonine kinase activity (active unit: p-STK3) (EC 2.7.11.-)
PMID: 18328708
Next: step 9

Step 5. Phosphorylation of STK4 (MST1) and SAV1 by STK4
The serine/threonine kinase STK4 (MST1) catalyzes its own autophosphorylation as well as the phosphorylation of SAV1. These two reactions are annotated here as a single concerted process that takes place in a tetrameric complex containing two STK4 (MST1) subunits and two SAV1 subunits, based on the observations that STK4 (MST1) can catalyze both phosphorylation reactions in vitro, as well as the observations that each protein dimerizes and that STK4 (MST1) and SAV1 associate to form a complex. The order in which the various components associate, the stoichiometry of the complex ultimately formed, and the point(s) in this association process at which phosphoryltion occurs have not been established in vitro or in vivo, however (Callus et al. 2006; Creasy et al. 1996; Praskova et al. 2004).
Inputs: STK4:SAV1 + 4 ATP
Outputs: 4 ADP + p-STK4:p-SAV1
Compartment: cytosol
Catalysed by: STK4:SAV1, protein serine/threonine kinase activity (active unit: STK4(1-487)) (EC 2.7.11.-)
Where:
  STK4:SAV1 = complex of SAV1 dimer, STK4 dimer
  STK4 dimer = complex of 2 STK4(1-487)
  p-STK4:p-SAV1 = complex of p-STK4 dimer, p-SAV1 dimer
  p-STK4 dimer = complex of 2 p-STK4
  p-STK4: with O-phospho-L-threonine at 183
PMID: 16930133, 15109305, 8702870
Next: step 8, step 10, step 6

Step 6. Cleavage of p-STK4 (p-MST1) by caspase 3
Cytosolic caspase 3 cleaves p-STK4 (p-MST1) to yield an active animo-terminal fragment (p-STK4/N) and a carboxy-terminal fragment (p-STK4/C) (Graves et al. 1998; Lee et al. 2001). The association of p-STK4 (p-MST1) with other proteins at the time of its cleavage by caspase has not been studied experimentally. Here, it is inferred to be dimerized and in a complex with SAV1 because that is the form of the molecule that becomes phosphorylated and phosphorylation appears normally to precede caspase cleavage. The effect of the cleavage is to increase the kinase activity of p-STK4 (p-MST1).
Inputs: p-STK4:p-SAV1
Outputs: p-STK4/N:p-SAV1 + 2 STK4/C
Compartment: cytosol
Catalysed by: Caspase-3, cysteine-type endopeptidase activity (EC 3.4.22.-)
Where:
  p-STK4/N:p-SAV1 = complex of p-STK4/N dimer, p-SAV1 dimer
  p-STK4/N dimer = complex of 2 p-STK4/N
  p-STK4/N: with O-phospho-L-threonine at 183
PMID: 11278283, 9545236
Next: step 7, step 11

Step 7. Phosphorylation of MOB1A and B by p-STK4(MST1)/N
Cytosolic MOB1A and MOB1B are phosphorylated by phospho-STK4(MST1)/N (Graves et al. 1998; Lee et al. 2001). Threonine residues 12 and 35 have been experimentally identifed as the targets of MOB1A phosphorylation; the homologous residues of MOB1B are inferred likewise to be targets.
Inputs: 2 ATP + MOB1
Outputs: 2 ADP + p-MOB1
Compartment: cytosol
Catalysed by: p-STK4/N:p-SAV1, protein serine/threonine kinase activity (active unit: p-STK4/N) (EC 2.7.11.-)
PMID: 11278283, 9545236
Next: step 9

Step 8. Phosphorylation of MOB1A and B by p-STK4 (p-MST1)
Cytosolic MOB1A and MOB1B are phosphorylated by phospho-STK4 (p-MST1). Phosphorylated (active) STK4 (p-MST1) and SAV1 are known to form a complex and that complex is annotated as the catalyst of this reaction. Threonine residues 12 and 35 have been experimentally identifed as the targets of MOB1A phosphorylation; the homologous residues of MOB1B are inferred likewise to be targets (Praskova et al. 2008).
Inputs: 2 ATP + MOB1
Outputs: 2 ADP + p-MOB1
Compartment: cytosol
Catalysed by: p-STK4:p-SAV1, protein serine/threonine kinase activity (active unit: p-STK4) (EC 2.7.11.-)
PMID: 18328708
Next: step 9

Step 9. Phosphorylated MOB1A proteins associate with LATS proteins
Phosphoylated MOB1A proteins are able to associate with LATS proteins (Praskova et al. 2008).
Inputs: LATS + p-MOB1
Outputs: LATS:p-MOB
Compartment: cytosol
Where:
  LATS = any of LATS1, LATS2
  LATS:p-MOB = complex of LATS, p-MOB1
PMID: 18328708
Next: step 12, step 10, step 11, step 17

Step 10. Phosphorylation of LATS1 and 2 by p-STK4 (p-MST1)
Cytosolic LATS1 and LATS2 are phosphorylated by phospho-STK4 (p-MST1). LATS proteins are known to form complexes with MOB1 proteins and this reaction is annotated with LATS:MOB1 complexes as its substrate. Likewise, phosphorylated (active) STK4 (p-MST1) and SAV1 are known to form a complex and that complex is annotated as the catalyst of this reaction. Serine-909 and threonine-1079 have been identified as LATS1 residues phosphorylated by STK4 (MST1) kinase. The target residues of LATS2 have not been identified experimentally but are inferred to be serine-872 and threonine-1041 based on sequence similarity (Chan et al. 2005).
Inputs: LATS:p-MOB + 2 ATP
Outputs: 2 ADP + p-LATS:p-MOB
Compartment: cytosol
Catalysed by: p-STK4:p-SAV1, protein serine/threonine kinase activity (active unit: p-STK4) (EC 2.7.11.-)
Where:
  p-LATS:p-MOB = complex of p-MOB1, p-LATS
  p-LATS = any of p-LATS1, p-LATS2
  p-LATS1: with O-phospho-L-serine at 909, O-phospho-L-threonine at 1079
  p-LATS2: with O-phospho-L-serine at 872, O-phospho-L-threonine at 1041
PMID: 15688006
Next: step 19, step 14, step 13, step 18

Step 11. Phosphorylation of LATS1 and 2 by p-STK4(MST1)/N
Cytosolic LATS1 and LATS2 are phosphorylated by phospho-STK4(MST1)/N (Graves et al. 1998; Lee et al. 2001). LATS proteins are known to form complexes with MOB1 proteins and this reaction is annotated with LATS:MOB1 complexes as its substrate. Serine-909 and threonine-1097 have been identified as LATS1 residues phosphorylated by STK4 (MST1) kinase. The target residues of LATS2 have not been identified experiemntally but are inferred to be serine-871 and threonine-1041 based on sequence similarity.
Inputs: LATS:p-MOB + 2 ATP
Outputs: 2 ADP + p-LATS:p-MOB
Compartment: cytosol
Catalysed by: p-STK4/N:p-SAV1, protein serine/threonine kinase activity (active unit: p-STK4/N) (EC 2.7.11.-)
PMID: 11278283, 9545236
Next: step 19, step 18

Step 12. Phosphorylation of LATS1 and 2 by p-STK3 (p-MST2)
Cytosolic LATS1 and LATS2 are phosphorylated by phospho-STK3 (p-MST2). LATS proteins are known to form complexes with MOB1 proteins and this reaction is annotated with LATS:MOB1 complexes as its substrate. Likewise, phosphorylated (active) STK3 (p-MST2) and SAV1 are known to form a complex and that complex is annotated as the catalyst of this reaction. Serine-909 and threonine-1079 have been identified as LATS1 residues phosphorylated by STK4 kinase (MST1); STK3 (MST2) is inferred to act similarly. The target residues of LATS2 have not been identified experimentally but are inferred to be serine-872 and threonine-1041 based on sequence similarity (Chan et al. 2005).
Inputs: LATS:p-MOB + 2 ATP
Outputs: 2 ADP + p-LATS:p-MOB
Compartment: cytosol
Catalysed by: p-STK3:p-SAV1, protein serine/threonine kinase activity (active unit: p-STK3) (EC 2.7.11.-)
PMID: 15688006
Next: step 19, step 14, step 13, step 18

Step 13. Phosphorylation of WWTR1 (TAZ) by LATS1
Cytosolic phospho-LATS1, complexed with MOB1, catalyzes the phosphorylation of WWTR1 (TAZ) on serine residue 89. This activity of human LATS1 protein has not been demonstrated experimentally but is inferred from the activity of human paralogue LATS2 and of mouse homologue LATS1 (Varelas et al. 2010).
Inputs: WWTR1 + ATP
Outputs: ADP + p-S89-WWTR1
Compartment: cytosol
Catalysed by: p-LATS1:p-MOB1, protein serine/threonine kinase activity (active unit: p-LATS1) (EC 2.7.11.-)
Where:
  p-S89-WWTR1: with O-phospho-L-serine at 89
  p-LATS1:p-MOB1 = complex of p-MOB1, p-LATS1
PMID: 20412773
Next: step 16

Step 14. Phosphorylation of WWTR1 (TAZ) by LATS2
Cytosolic phospho-LATS2, complexed with MOB1, catalyzes the phosphorylation of WWTR1 (TAZ) on serine residue 89 (Lei et al. 2008). This reaction is positively regulated by the angiomotin proteins AMOT (130 kd form), AMOTL1, and AMOTL2, which may function by physically bridging LATS2 and YAP (Zhao et al. 2011).
Inputs: WWTR1 + ATP
Outputs: ADP + p-S89-WWTR1
Compartment: cytosol
Catalysed by: p-LATS2:p-MOB1, protein serine/threonine kinase activity (active unit: p-LATS2) (EC 2.7.11.-)
Activators (+): Angiomotins
Where:
  p-LATS2:p-MOB1 = complex of p-LATS2, p-MOB1
  Angiomotins = any of AMOT-1, AMOTL1, AMOTL2
PMID: 18227151, 21205866
Next: step 16, step 15

Step 15. YWHAE (14-3-3 epsilon) dimer binds phosphorylated WWTR1 (TAZ)
YWHAE (14-3-3 epsilon) binds phosphorylated WWTR1 (TAZ), sequestering it in the cytosol. Structural studies indicate that the active form of YWHAE (14-3-3 epsilon) is a homodimer (Yang et al. 2006); the stoichiometry of its complex with WWTR1 (TAZ) is unknown and has been annotated arbitrarily here to involve one WWTR1 (TAZ) molecule and a YWHAE(14-3-3 epsilon) dimer. Phosphorylation of serine residue 127 of WWTR1 (TAZ) appears to be critical for YWHAE (14-3-3 epsilon) binding (Kanai et al. 2000; Lei et al. 2008).
Inputs: YWHAE dimer + p-S89-WWTR1
Outputs: p-WWTR1:YWHAE
Compartment: cytosol
Where:
  YWHAE dimer = complex of 2 YWHAE
  p-WWTR1:YWHAE = complex of YWHAE dimer, p-S89-WWTR1
PMID: 18227151, 11118213, 17085597

Step 16. DVL2 binds phosphorylated WWTR1 (TAZ)
Phosphorylated WWTR1 (TAZ) and DVL interact to form a complex in the cytosol. Thus sequestered, DVL2 is unable to undergo phosphorylation by casein kinase, inhibiting its role in WNT signaling. WWTR1 - DLV interaction thus appears to link the Hippo and WNT signaling processes (Varelas et al. 2010). The stoichiometry of the WWTR1:DVL complex is unknown.
Inputs: p-S89-WWTR1 + DVL2
Outputs: p-TAZ:DVL2
Compartment: cytosol
Where:
  p-TAZ:DVL2 = complex of p-S89-WWTR1, DVL2
PMID: 20412773

Step 17. Phosphorylation of LATS1 and 2 by p-STK3 (MST2)/N
Cytosolic LATS1 and LATS2 are phosphorylated by phospho-STK3 (MST2)/N (Lee et al. 2001). LATS proteins are known to form complexes with MOB1 proteins and this reaction is annotated with LATS:MOB1 complexes as its substrate. Serine-909 and threonine-1079 have been identified as LATS1 residues phosphorylated by STK4 (MST1) kinase; STK3(MST2)/N is inferred to act similarly. The target residues of LATS2 have not been identified experimentally but are inferred to be serine-872 and threonine-1041 based on sequence similarity.
Inputs: LATS:p-MOB + 2 ATP
Outputs: 2 ADP + p-LATS:p-MOB
Compartment: cytosol
Catalysed by: p-STK3/N:p-SAV1, protein serine/threonine kinase activity (active unit: p-STK3/N) (EC 2.7.11.-)
PMID: 11278283
Next: step 19, step 18

Step 18. Phosphorylation of YAP by LATS1
Cytosolic phospho-LATS1, complexed with MOB1, catalyzes the phosphorylation of YAP on five serine residues (Hao et al. 2008).
Inputs: YAP1 + 5 ATP
Outputs: p5-YAP1 + 5 ADP
Compartment: cytosol
Catalysed by: p-LATS1:p-MOB1, protein serine/threonine kinase activity (active unit: p-LATS1) (EC 2.7.11.-)
Where:
  p5-YAP1: with O-phospho-L-serine at 61, O-phospho-L-serine at 109, O-phospho-L-serine at 127, O-phospho-L-serine at 164, O-phospho-L-serine at 397
PMID: 18158288
Next: step 20

Step 19. Phosphorylation of YAP by LATS2
Cytosolic phospho-LATS2, complexed with MOB1, catalyzes the phosphorylation of YAP on serine residue 127 (and possibly other serine residues) (Zhao et al. 2007). This reaction is positively regulated by the angiomotin proteins AMOT (130 kd form), AMOTL1, and AMOTL2, which may function by physically bridging LATS2 and YAP (Paramasivam et al. 2011; Zhao et al. 2011).
Inputs: YAP1 + ATP
Outputs: p1-YAP1 + ADP
Compartment: cytosol
Catalysed by: p-LATS2:p-MOB1, protein serine/threonine kinase activity (active unit: p-LATS2) (EC 2.7.11.-)
Activators (+): Angiomotins
Where:
  p1-YAP1: with O-phospho-L-serine at 127
PMID: 21205866, 17974916, 21832154
Next: step 20

Step 20. YWHAB (14-3-3 beta/alpha) dimer binds phosphorylated YAP1
YWHAB (14-3-3 beta/alpha) binds phosphorylated YAP1 proteins, sequestering them in the cytosol. Structural studies indicate that the active form of YWHAB (14-3-3 beta/alpha) is a homodimer (Yang et al. 2006); the stoichiometry of its complex with YAP1 is unknown and has been annotated arbitrarily here to involve one YAP1 molecule and a YWHAB (14-3-3 beta/alpha) dimer. While YAP1 can be phosphorylated on several serine residues, phosphorylation of serine-127 appears to be critical for YWHAB(14-3-3 beta/alpha) binding (Zhao et al. 2007).
Inputs: p-YAP1 + YWHAB dimer
Outputs: p-YAP1:YWHAB
Compartment: cytosol
Where:
  p-YAP1 = any of p1-YAP1, p5-YAP1
  YWHAB dimer = complex of 2 YWHAB
  p-YAP1:YWHAB = complex of p-YAP1, YWHAB dimer
PMID: 17974916, 17085597

Step 21. Translocation of YAP1 to the nucleus
In its unphosphorylated state, the YAP1 transcriptional coactivator moves freely into the nucleus. Phosphorylated YAP1, in contrast, is sequestered in the cytosol (Hao et al. 2008).
Inputs: YAP1 [cytosol]
Outputs: YAP1 [nucleoplasm]
PMID: 18158288
Leads on, in another pathway, to: YAP1 binds TEAD2 (in YAP1- and WWTR1 (TAZ)-stimulated gene expression); YAP1 binds TEAD1 (in YAP1- and WWTR1 (TAZ)-stimulated gene expression); YAP1 binds TEAD3 (in YAP1- and WWTR1 (TAZ)-stimulated gene expression); YAP1 binds TEAD4 (in YAP1- and WWTR1 (TAZ)-stimulated gene expression)

Step 22. YAP1 binds ZO-2 (TJP2)
Cytosolic ZO-2 (TJP2) binds YAP1 to form a complex (Oka et al. 2010). The phosphorylation state of the YAP1 protein involved in this interaction has not been determined experimentally; it is inferred to be unphosphorylated.
Inputs: YAP1 + TJP2
Outputs: YAP1:TJP2
Compartment: cytosol
Where:
  YAP1:TJP2 = complex of YAP1, TJP2
PMID: 20868367
Next: step 23

Step 23. Translocation of YAP1:ZO-2 (TJP2) to the nucleus
The YAP1:ZO-2 (TJP2) complex can translocate to the nucleus (Oka et al. 2010).
Inputs: YAP1:TJP2 [cytosol]
Outputs: YAP1:TJP2 [nucleoplasm]
PMID: 20868367

Step 24. AMOT proteins bind YAP1
AMOT (130 KDa isoform), AMOTL1, and AMOTL2 can each bind YAP1 and sequester it in the cytosol. This interaction is not dependent on YAP1 phosphorylation and may thus be a means of negatively regulating YAP activity in addition to the ones dependent on Hippo pathway-dependent phosphorylation. AMOT - YAP1 binding is dependent on sequence motifs in the amino terminal portions of the AMOT proteins (and that are absent from the AMOT 80 KDa isoform, which does not bind YAP1) (Wang et al. 2010; Chan et al. 2011).
Inputs: YAP1 + Angiomotins
Outputs: AMOT:YAP1
Compartment: cytosol
Where:
  AMOT:YAP1 = complex of YAP1, Angiomotins
PMID: 21224387, 21187284

Step 25. Translocation of WWTR1 (TAZ) to the nucleus
In its unphosphorylated state, the WWTR1 (TAZ) transcriptional coactivator moves freely into the nucleus. Phosphorylated WWTR1 (TAZ), in contrast, is sequestered in the cytosol (Lei et al. 2008).
Inputs: WWTR1 [cytosol]
Outputs: WWTR1 [nucleoplasm]
PMID: 18227151
Leads on, in another pathway, to: WWTR1 (TAZ) binds TEAD (in YAP1- and WWTR1 (TAZ)-stimulated gene expression); WWTR1 (TAZ), TBX5, and PCAF form a complex (in YAP1- and WWTR1 (TAZ)-stimulated gene expression)

Step 26. AMOT proteins bind WWTR1 (TAZ)
AMOT (130 KDa isoform) and AMOTL1 can each bind WWTR1 (TAZ) and sequester it in the cytosol. AMOTL2 - WWTR1 binding has not been studied but is inferred to occur from the presence of key binding sequence motifs in AMOTL2 protein and from its known binding activity with YAP1, a WWTR1 homolog. These interactions are not dependent on WWTR1 phosphorylation and may thus be a means of negatively regulating WWTR1 activity in addition to the ones dependent on Hippo pathway-dependent phosphorylation. AMOT - WWTR1 binding is dependent on sequence motifs in the amino terminal portions of the AMOT proteins (and that are absent from the AMOT 80 KDa isoform) (Chan et al. 2011).
Inputs: WWTR1 + Angiomotins
Outputs: AMOT:WWTR1 (TAZ)
Compartment: cytosol
Where:
  AMOT:WWTR1 (TAZ) = complex of WWTR1, Angiomotins
PMID: 21224387

Step 27. WWTR1 (TAZ) binds ZO-1 (TJP1)
Cytosolic ZO-1 (TJP1) binds WWTR1 (TAZ) to form a complex. This event may play a role in sequestering WWTR1 in the cytosol (Remue et al. 2010). The phosphorylation state of the WWTR1 protein involved in this interaction has not been determined experimentally; it is inferred to be unphosphorylated.
Inputs: WWTR1 + TJP1
Outputs: TAZ:TJP1
Compartment: cytosol
Where:
  TAZ:TJP1 = complex of WWTR1, TJP1
PMID: 20850437

Step 28. WWTR1 (TAZ) binds ZO-2 (TJP2)
Cytosolic ZO-2 (TJP2) binds WWTR1 (TAZ) to form a complex. This event may play a role in sequestering WWTR1 in the cytosol (Remue et al. 2010). The phosphorylation state of the WWTR1 protein involved in this interaction has not been determined experimentally; it is inferred to be unphosphorylated.
Inputs: WWTR1 + TJP2
Outputs: TAZ:TJP2
Compartment: cytosol
Where:
  TAZ:TJP2 = complex of WWTR1, TJP2
PMID: 20850437

Step 29. KIBRA (WWC1) binds LATS proteins
Cytosolic KIBRA (WWC1) binds LATS proteins. The stoichiometry of the resulting complex is unlnown. The interaction of KIBRA with LATS directly or indirectly stimulates the phosphorylation of the latter proteins, so this interaction may promote LATS activation and, ultimately, YAP1 and TAZ sequestration in vivo (Xiao et al. 2011).
Inputs: LATS + WWC1
Outputs: KIBRA:LATS
Compartment: cytosol
Where:
  KIBRA:LATS = complex of LATS, WWC1
PMID: 21233212

Step 30. NPHP4 protein binds LATS proteins
Cytosolic NPHP4 protein binds LATS proteins to form a complex. The stoiciometry of the resulting complex is unknown. When bound to NPHP4, LATS is unable to phosphorylate YAP1 and WWTR1 (TAZ) proteins, so the effect of NPHP4 binding is to antagonize this aspect of the Hippo cascade (Habbig et al. 2011).
Inputs: LATS + NPHP4
Outputs: NPHP4:LATS
Compartment: cytosol
Where:
  NPHP4:LATS = complex of LATS, NPHP4
PMID: 21555462

Members (20): AMOT, AMOTL1, AMOTL2, CASP3, DVL2, LATS1, LATS2, MOB1A, MOB1B, NPHP4, SAV1, STK3, STK4, TJP1, TJP2, WWC1, WWTR1, YAP1, YWHAB, YWHAE